omipalisib
Homo sapiens, Comparative Toxicogenomics Database, MeSH C561454

Omipalisib results in decreased phosphorylation of protein:
- PARP1, RPS6, RPS6KB1 (PMID 21464613)
- AKT1, EIF4EBP1 (PMID 22733540)

Omipalisib results in increased phosphorylation of protein:
- MAPK1, MAPK3 (PMID 22733540)

Omipalisib results in increased cleavage of protein:
- PARP1 (PMID 21464613)

Interactions in context:
- [omipalisib co-treated with trametinib] results in decreased phosphorylation of AKT1 protein (PMID 22733540)
- [trametinib co-treated with omipalisib] results in increased expression of BCL2L11 protein (PMID 22733540)
- omipalisib inhibits the reaction [RHPN1-AS1 protein results in decreased expression of BECN1 protein] (PMID 36125241)
- [GNAQ gene mutant form results in increased susceptibility to [trametinib co-treated with omipalisib]] which results in increased cleavage of CASP3 protein (PMID 22733540)
- omipalisib inhibits the reaction [RHPN1-AS1 protein results in decreased expression of CASP3 protein modified form] (PMID 36125241)
- [GNAQ gene mutant form results in increased susceptibility to [trametinib co-treated with omipalisib]] which results in increased cleavage of CASP7 protein (PMID 22733540)
- omipalisib inhibits the reaction [RHPN1-AS1 protein results in increased expression of EGFR protein] (PMID 36125241)
- GNAQ gene mutant form results in increased susceptibility to [trametinib co-treated with omipalisib] (PMID 22733540)
- JUN results in decreased susceptibility to [omipalisib co-treated with trametinib] (PMID 22733540)
- [omipalisib co-treated with trametinib] results in increased phosphorylation of JUN protein (PMID 22733540)
- [omipalisib co-treated with trametinib] results in decreased phosphorylation of MAPK1 protein (PMID 22733540)
- [omipalisib co-treated with trametinib] results in decreased phosphorylation of MAPK3 protein (PMID 22733540)
- omipalisib inhibits the reaction [RHPN1-AS1 protein results in increased phosphorylation of MTOR protein] (PMID 36125241)

Effects on cell and tissue processes:
- omipalisib inhibits the reaction [RHPN1-AS1 protein results in increased activation of protein kinase B activity], in Prostate, Cell Line, Tumor (PMID 36125241)
- omipalisib inhibits the reaction [RHPN1-AS1 protein results in increased negative regulation of apoptotic process], in Prostate, Cell Line, Tumor (PMID 36125241)
- omipalisib inhibits the reaction [RHPN1-AS1 protein results in increased negative regulation of autophagy], in Prostate, Cell Line, Tumor (PMID 36125241)
- omipalisib inhibits the reaction [RHPN1-AS1 protein results in increased positive regulation of phosphatidylinositol 3-kinase signaling], in Prostate, Cell Line, Tumor (PMID 36125241)
- omipalisib inhibits the reaction [RHPN1-AS1 protein results in decreased protein lipidation involved in autophagosome assembly], in Prostate, Cell Line, Tumor (PMID 36125241)
